EC 3.6.1.11: exopolyphosphatase (BRENDA) (part 4 of 5)
Reaction: (Polyphosphate)n + H2O = (polyphosphate)n-1 + phosphate

Protein in Trypanosoma cruzi: Q6Y656 [Fang 2007]
Natural substrates and products in Trypanosoma cruzi: polyphosphates play a role in the parasite's osmoregulation, overview [Fang 2007]
Substrates and products in Trypanosoma cruzi: guanosine 5'-tetraphosphate + H2O -> ? [Fang 2007]; the enzyme prefers short-chain polyphosphates, substrate specificity, TcPPX is a processive enzyme and does not hydrolyze ATP, diphosphate, or 4-nitrophenyl phosphate, although it hydrolyzes guanosine 5'-tetraphosphate very efficiently, overview [Fang 2007]; triphosphate + H2O -> ? [Fang 2007]
Metals and ions in Trypanosoma cruzi: Co2+ (activates) [Fang 2007]; Mg2+ (activates, preferred divalent cation) [Fang 2007]; Mn2+ (activates) [Fang 2007]
Inhibitors (-) in Trypanosoma cruzi: arginine (inhibition of the recombinant enzyme at high concentrations) [Fang 2007]; heparin (inhibition of the recombinant enzyme at high concentrations) [Fang 2007]; KCl (slight inhibition at high concentrations) [Fang 2007]; lysine (inhibition of the recombinant enzyme at high concentrations) [Fang 2007]; NaCl (slight inhibition at high concentrations) [Fang 2007]; Zn2+ [Fang 2007]
KM in Trypanosoma cruzi: 0.012 mM for guanosine 5'-tetraphosphate (pH 7.5, 30°C) [Fang 2007]; 0.058 mM for Triphosphate (pH 7.5, 30°C) [Fang 2007]
kcat in Trypanosoma cruzi: 0.7 s-1 for guanosine 5'-tetraphosphate (pH 7.5, 30°C) [Fang 2007]; 3.46 s-1 for Triphosphate (pH 7.5, 30°C) [Fang 2007]
Source tissue in Trypanosoma cruzi: amastigote [Fang 2007]; epimastigote [Fang 2007]; trypomastigote [Fang 2007]
Variants in Trypanosoma cruzi: overexpression of PPX results in a dramatic decrease in total short-chain polyphoaphates and partial decrease in long-chain polyphosphates accompanied by a delayed regulatory volume decrease after hyposmotic stress, overview [Fang 2007]
pH optimum in Trypanosoma cruzi: 7.5 (assay at) [Fang 2007]
Temperature optimum in Trypanosoma cruzi: 30 °C (assay at) [Fang 2007]
Cloning in Trypanosoma cruzi: DNA and amino acid sequence determination and analysis, functional expression in Escherichia coli strain BL21(DE3) [Fang 2007]
Names used in Trypanosoma cruzi: PPX [Fang 2007]

Protein in Tethya aurantium: studied in [Lorenz 1995]
Natural substrates and products in Tethya aurantium: (polyphosphate)n + H2O -> (polyphosphate)n-1 + phosphate (the inhibitory effect of long-chain polyphosphates on adenylate kinase is higher than that of short-chain polyphosphates, suggesting a potential role of polyphosphate metabolism in regulating intracellular concentration of adenylate nucleotides) [Lorenz 1995]
Substrates and products in Tethya aurantium: (polyphosphate)n + H2O -> (polyphosphate)n-1 + phosphate [Lorenz 1995]; polyP10 + H2O -> polyP9 + phosphate [Lorenz 1995]
Metals and ions in Tethya aurantium: Mg2+ (optimal activity of exopolyphosphatase II in presence of 3 mM) [Lorenz 1995]; exopolyphosphatase I does not require divalent cations [Lorenz 1995]
Inhibitors (-) in Tethya aurantium: ADP (0.5 mM, 30% loss of activity, exopolyphosphatase II) [Lorenz 1995]; ATP (0.5 mM, 47% loss of activity, exopolyphosphatase II) [Lorenz 1995]; EDTA (exopolyphosphatase II) [Lorenz 1995]; Mg2+ (exopolyphosphatase I) [Lorenz 1995]; NaCl (600 mM NaCl, 73% inhibition of exopolyphosphatase I and 84% inhibition of exopolyphosphatase II) [Lorenz 1995]
KM in Tethya aurantium: 0.0092 mM for polyP10 (exopolyphosphatase II) [Lorenz 1995]; 0.0238 mM for polyP10 (exopolyphosphatase I) [Lorenz 1995]
Subunits in Tethya aurantium: monomer (1 * 45000, exopolyphosphatase I, SDS-PAGE) [Lorenz 1995]; monomer (1 * 73000, exopolyphosphatase I, SDS-PAGE) [Lorenz 1995]
Molecular weight in Tethya aurantium: 45000 Da (exopolyphosphatase I, gel filtration) [Lorenz 1995]; 70000 Da (exopolyphosphatase II, gel filtration) [Lorenz 1995]; 73000 Da (1 * 73000, exopolyphosphatase I, SDS-PAGE) [Lorenz 1995]
pH optimum in Tethya aurantium: 5 (exopolyphosphatase I) [Lorenz 1995]; 7.5 (exopolyphosphatase II) [Lorenz 1995]
pH range in Tethya aurantium: 4.6-5.4 (pH 4.6: 81% of maximal activity, pH 5.4: 59% of maximal activity, exopolyphosphatase I) [Lorenz 1995]; 7-9 (pH 7.0: 5% of maximal activity, pH 9.0: 57% of maximal activity, exopolyphosphatase I) [Lorenz 1995]
Stability in Tethya aurantium: repeated freezing and thawing destroys activity [Lorenz 1995]
Storage in Tethya aurantium: -20°C, in 50 mM Tris-HCl buffer, pH 7.5, 5 mM MgCl2, 0.5 mM EDTA, 50 mM NaCl, 0.1% w/v bovine serum albumin, 40% v/v glycerol, exopolyphosphatase I and II, less than 30% loss of activity after 2 months [Lorenz 1995]
Purification in Tethya aurantium: exopolyphosphatase I and II [Lorenz 1995]

Protein in Trypanosoma brucei: Q7Z032 [Luginbuehl 2011]
Substrates and products in Trypanosoma brucei: (polyphosphate)n + H2O -> (polyphosphate)n-1 + phosphate [Luginbuehl 2011]; the PPX1 does not hydrolyze organic triphosphates such as ATP, diphosphate or long-chain polyphosphates. PPX1 does not contain a cyclic-nucleotide specific phosphodiesterase activity [Luginbuehl 2011]; pentasodium triphosphate + H2O -> pentasodium diphosphate + phosphate [Luginbuehl 2011]
Metals and ions in Trypanosoma brucei: Mg2+ (dependent on) [Luginbuehl 2011]
Activators (+) in Trypanosoma brucei: the activity of PPX1 is not affected by cAMP, deoxynucleoside triphosphates, ATP, sodium diphosphate, L-arginine, or by long polyanions such as heparin or RNA [Luginbuehl 2011]
Inhibitors (-) in Trypanosoma brucei: PPX1 is not inhibited by Ro-20-1724, sildenafil, zaprinast, papaverine or etazolate, or the sodium salts of vanadate, fluoride or sulfate [Luginbuehl 2011]; Zn2+ (strong inhibitor) [Luginbuehl 2011]
IC50 in Trypanosoma brucei: 0.0213 mM for Zn2+ (in 50 mM HEPES, pH 7.8, 0.05 mM EGTA,1 mM MgCl2, at 30°C) [Luginbuehl 2011]
KM in Trypanosoma brucei: 0.0272 mM for pentasodium triphosphate (in 50 mM HEPES, pH 7.8, 0.05 mM EGTA,1 mM MgCl2, at 30°C) [Luginbuehl 2011]
kcat in Trypanosoma brucei: 8.1 s-1 for pentasodium triphosphate (in 50 mM HEPES, pH 7.8, 0.05 mM EGTA,1 mM MgCl2, at 30°C) [Luginbuehl 2011]
Function in Trypanosoma brucei: malfunction (PPX1 genetic ablation does not produce a dramatic phenotype) [Luginbuehl 2011]
Localisation in Trypanosoma brucei: cytoplasm [Luginbuehl 2011]
Molecular weight in Trypanosoma brucei: 42800 Da (SDS-PAGE) [Luginbuehl 2011]; 42870 Da (calculated from amino acid sequence) [Luginbuehl 2011]
pI in Trypanosoma brucei: 5.4 (calculated from amino acid sequence) [Luginbuehl 2011]
Cloning in Trypanosoma brucei: expressed in Escherichia coli BL21(DE3) cells [Luginbuehl 2011]
Purification in Trypanosoma brucei: glutathione-Sepharose resin column chromatography or amylose-resin column chromatography [Luginbuehl 2011]
Names used in Trypanosoma brucei: PPX1 [Luginbuehl 2011]

Protein in Zymomonas mobilis: A0A542W0V0 [Zhang 2016]
Substrates and products in Zymomonas mobilis: recombinant ZmPPX possesses exopolyphosphatase activity against a synthetic poly-P substrate [Zhang 2016]; polyphosphate130 + H2O -> polyphosphate129 + phosphate [Zhang 2016]
Metals and ions in Zymomonas mobilis: Mg2+ (required) [Zhang 2016]
Function in Zymomonas mobilis: evolution (the enzyme belongs to the PPX/GppA phosphatase family (pfam02541) that consists of PPX (EC 3.6.1.11) and guanosine pentaphosphate phosphohydrolase (GppA, EC 3.6.1.40) enzymes) [Zhang 2016]; metabolism (polyphosphate kinase (PPK) is the principal source of polyphosphate in most bacteria, whereas exopolyphosphatases (PPX) are mainly responsible for the degradation of polyphosphate) [Zhang 2016]; physiological function (exopolyphosphatase (PPX) enzymes degrade inorganic polyphosphate (poly-P), which is essential for the survival of microbial cells in response to external stresses. Inorganic polyphosphate (poly-P), comprising a few to hundreds of orthophosphate residues linked by high-energy phosphoanhydride bonds, is found in virtually all living cells) [Zhang 2016]
Variants in Zymomonas mobilis: E137A (site-directed mutagenesis of the truncated mutant ZmPPX(30-508), an active site mutant) [Zhang 2016]; truncation of 29 amino acids from the N-terminus of the enzyme protein of mutant ZmPPX(30-508) results in a significant improvement in the diffraction of ZmPPX crystals from 3.3 to 1.8 A resolution using synchrotron radiation [Zhang 2016]
Subunits in Zymomonas mobilis: dimer (analytical ultracentrifugation) [Zhang 2016]
pH optimum in Zymomonas mobilis: 6.8 (assay at) [Zhang 2016]
Temperature optimum in Zymomonas mobilis: 37 °C (assay at) [Zhang 2016]
Crystal structure in Zymomonas mobilis: purified recombinant detagged wild-type enzyme by hanging drop vapour diffusion, mixing of 0.002 ml of 10 mg/ml protein in 50 mM Tris, pH 8.0, 500 mM NaCl, and 5% glycerol, with 0.001 ml of reservoir solution containing 15.2% w/v PEG 3350, 2% w/v PEG 8000, 72 mM Tris, pH 8.0, 144 mM magnesium chloride hexahydrate, 20 mM HEPES/sodium hydroxide pH 7.5, 1.6% v/v glycerol, and 8% v/v DMSO, and equilibration against 0.2 ml of reservoir solution, 20°C, X-ray diffraction structure determination and analysis at 3.3 A resolution. Purified recombinant detagged mutant truncated enzyme and truncated mutant E137A by sitting drop vapour diffusion, mixing of 0.001 ml of 8 mg/ml protein in 50 mM Tris, pH 8.0, 500 mM NaCl, and 5% glycerol, with 0.001 ml of reservoir solution containing 0.2 M magnesium chloride hexahydrate, 0.1 M Tris, pH 8.5 or pH 6.5, respectively, 25% w/v PEG 3350, and equilibration against 0.1 ml of reservoir solution, 20°C, X-ray diffraction structure determination and analysis at 1.80 and 1.56 A resolution, respectively. Molecular replacement [Zhang 2016]
Cloning in Zymomonas mobilis: recombinant expression of N-terminally His6-tagged wild-type and mutant enzymes in Escherichia coli strain BL21(DE3) [Zhang 2016]
Purification in Zymomonas mobilis: recombinant His6-tagged wild-type and mutant enzymes from Escherichia coli strain BL21(DE3) by nickel affinity chromatography and ultrafiltration, followed by cleavage of the His tag by PreScission protease, and gel filtration [Zhang 2016]
Names used in Zymomonas mobilis: PPX [Zhang 2016]; Za10_0559 (locus name) [Zhang 2016]; ZmPPX [Zhang 2016]

Protein in Metallosphaera sedula: Msed_0981 (A4YFE8) [Rivero 2018]
Substrates and products in Metallosphaera sedula: the purified recombinant enzyme hydrolyzes polyphosphate, E111 and E113 are essential residues for catalysis of PPXMsed [Rivero 2018]
Metals and ions in Metallosphaera sedula: Mg2+ (required) [Rivero 2018]
Inhibitors (-) in Metallosphaera sedula: EDTA [Rivero 2018]
Function in Metallosphaera sedula: metabolism (inorganic polyphosphate, exopolyphosphatase, and Pho84-like transporters may be involved in copper resistance in Metallosphaera sedula DSM 5348. Existence of a polyphosphate-dependent copper-resistance system that may be of great importance in the adaptation of this thermoacidophilic archaeon to its harsh environment) [Rivero 2018]; homology modeling structure modelling, Aquifex aeolicus PPX structure (PDB ID 1T6C) is used as the template, overview [Rivero 2018]
Expression in Metallosphaera sedula: up-regulated (gene ppx is upregulated upon copper exposure) [Rivero 2018]
Variants in Metallosphaera sedula: E111A (site-directed mutagenesis, inactive mutant) [Rivero 2018]; E112A (site-directed mutagenesis, the mutant shows unaltered PPX activity compared to wild-type) [Rivero 2018]; E113A (site-directed mutagenesis, inactive mutant) [Rivero 2018]
pH optimum in Metallosphaera sedula: 8 (assay at) [Rivero 2018]
Temperature optimum in Metallosphaera sedula: 65 °C [Rivero 2018]
Cloning in Metallosphaera sedula: gene ppx or Msed_0891, quantitative RT-PCR expression analysis, recombinant expression of wild-type and mutant enzymes in Escherichia coli strain BL21(DE3) [Rivero 2018]
Purification in Metallosphaera sedula: recombinant wild-type and mutant enzymes from Escherichia coli strain BL21(DE3) by nickel affinity chromatography and dialysis [Rivero 2018]
Names used in Metallosphaera sedula: Msed_0981 (locus name) [Rivero 2018]; PPX [Rivero 2018]; Ppx/GppA phosphatase (UniProt) [Rivero 2018]; PPXMsed [Rivero 2018]

Protein in Microlunatus phosphovorus: NM-1 strain, two isoenzymes polyphosphatases I and II [Lichko 2002b]
Substrates and products in Microlunatus phosphovorus: (polyphosphate)n + H2O -> (polyphosphate)n-1 + phosphate (polyphosphatase I shows optimal activity when n is 25 phosphate residues, polyphosphatases II prefers substrates with 9 residues) [Lichko 2002b]
Metals and ions in Microlunatus phosphovorus: Co2+ (activates 4.4fold polyphosphatase II and activates 1.5fold polyphosphatase I both at 0.15 mM) [Lichko 2002b]; K+ (activates 2fold polyphosphatase II, but not activates polyphosphatase I) [Lichko 2002b]
Inhibitors (-) in Microlunatus phosphovorus: EDTA (45% inhibition of polyphosphatase I and 55% inhibition of polyphosphatase II, both at 0.3 mM) [Lichko 2002b]; heparin (complete inhibition of polyphosphatase I at 0.05 mg/ml, 35% inhibition of polyphosphatase II at 0.1 mg/ml) [Lichko 2002b]; NaF and vanadate are not inhibitors [Lichko 2002b]
Molecular weight in Microlunatus phosphovorus: 55000 Da (polyphosphatase II, gel filtration) [Lichko 2002b]; 93000 Da (polyphosphatase I, gel filtration) [Lichko 2002b]
pH optimum in Microlunatus phosphovorus: 4.5 (polyphosphatase I) [Lichko 2002b]; 7.5 (polyphosphatase II) [Lichko 2002b]
Purification in Microlunatus phosphovorus: isolation of two isoenzymes by cellular fractionation and gel filtration [Lichko 2002b]

Protein in Neisseria meningitidis: studied in [Zhang 2010]
Natural substrates and products in Neisseria meningitidis: (polyphosphate)n + H2O -> (polyphosphate)n-1 + phosphate [Zhang 2010]
Substrates and products in Neisseria meningitidis: polyphosphate 75 + H2O -> polyphosphate 74 + phosphate [Zhang 2010]
Metals and ions in Neisseria meningitidis: Ca2+ (in the presence of Ca2+, the activity is about 20% of levels with Mg2+) [Zhang 2010]; Mg2+ (the activity of NMB1467 is dependent on Mg2+ with optimal activity observed with between 1 and 2 mM) [Zhang 2010]
Function in Neisseria meningitidis: malfunction (bacteria lacking PPX exhibit increased resistance to complement-mediated killing. Loss of PPX leads to decrease in alternative pathway activation on bacterial surface) [Zhang 2010]; physiological function (the biochemical activity of PPX is necessary for interactions with the complement) [Zhang 2010]
Names used in Neisseria meningitidis: exopolyphosphatase [Zhang 2010]; NMB1467 [Zhang 2010]; PPX [Zhang 2010]

Protein in Saccharolobus solfataricus: SSO1193 (Q97YV9) [Cardona 2002]
Substrates and products in Saccharolobus solfataricus: (polyphosphate)n + H2O -> (polyphosphate)n-1 + phosphate (n = 500 - 600) [Cardona 2002]
Metals and ions in Saccharolobus solfataricus: Mg2+ (about 50% of the activity with Mn2+) [Cardona 2002]; Mn2+ (preferred divalent cation, required. Optimal concentration about 10 mM) [Cardona 2002]
Subunits in Saccharolobus solfataricus: x * 47900, calculated [Cardona 2002]
Molecular weight in Saccharolobus solfataricus: 47900 Da (x * 47900, calculated) [Cardona 2002]
Temperature optimum in Saccharolobus solfataricus: 50-60 °C [Cardona 2002]
Temperature range in Saccharolobus solfataricus: 70 °C (75% of maximum activity) [Cardona 2002]
Cloning in Saccharolobus solfataricus: expression in Escherichia coli [Cardona 2002]

Protein in Mycobacterium tuberculosis H37Rv: ppx1 (P9WHV5) [Choi 2012]; ppx1 (P9WHV5), ppx2 (P96374) [Tiwari 2022]
Substrates and products in Mycobacterium tuberculosis H37Rv: (polyphosphate)130 + H2O -> (polyphosphate)129 + phosphate [Choi 2012]; (polyphosphate)14 + H2O -> (polyphosphate)13 + phosphate [Choi 2012]; (polyphosphate)60 + H2O -> (polyphosphate)59 + phosphate [Choi 2012]; no substrate: guanosine pentaphosphate. Enzyme hydrolyzes ATP and ADP, but lacks GTPase activities [Choi 2012]; both PPX1 and PPX2 also display GTPase and ATPase activity in vitro [Tiwari 2022]; polyP17 + H2O -> polyP16 + phosphate [Tiwari 2022]; triphosphate + H2O -> diphosphate + phosphate [Tiwari 2022]

Protein in Sulfuracidifex metallicus: studied in [Remonsellez 2006]
Substrates and products in Sulfuracidifex metallicus: (polyphosphate)n + H2O -> (polyphosphate)n-1 + phosphate [Remonsellez 2006]
Metals and ions in Sulfuracidifex metallicus: Cd2+ (stimulated in the micromolar range to a lower extent than Cu2+ and Mn2+) [Remonsellez 2006]; Cu2+ (0.01 mM, stimulates) [Remonsellez 2006]; Mn2+ (0.5 mM, stimulates) [Remonsellez 2006]; Zn2+ (stimulated in the micromolar range to a lower extent than Cu2+ and Mn2+) [Remonsellez 2006]
Inhibitors (-) in Sulfuracidifex metallicus: Cu2+ (above 0.01 mM) [Remonsellez 2006]
Names used in Sulfuracidifex metallicus: PPX [Remonsellez 2006]

Protein in Saccharomyces cerevisiae VKM Y-1173: studied in [Andreeva 2004, Kulakovskaya 2005, Andreeva 2006]
Substrates and products in Saccharomyces cerevisiae VKM Y-1173: (polyphosphate)n + H2O -> (polyphosphate)n-1 + phosphate [Andreeva 2004]; ATP, diphosphate and p-nitrophenyl phosphate are not substrates [Andreeva 2004]; polyphosphate 15 + H2O -> polyphosphate 14 + phosphate [Andreeva 2004]; polyphosphate 208 + H2O -> polyphosphate 207 + phosphate [Andreeva 2004]; polyphosphate 3 + H2O -> polyphosphate 2 + phosphate [Andreeva 2004]; (polyphosphate)n + H2O -> (polyphosphate)n-1 + phosphate (chain length of 10-200 phosphate residues) [Andreeva 2006]

Protein in Chlorobaculum tepidum DSM 12025: CT1713 (Q8KBS0), CT0099 (Q8KG69) [Albi 2014]
Substrates and products in Chlorobaculum tepidum DSM 12025: (phosphate)13-18 + H2O -> (phosphate)12-17 + phosphate [Albi 2014]; (phosphate)3 + H2O -> (phosphate)2 + phosphate [Albi 2014]; (phosphate)3 + H2O -> (phosphate)2 + phosphate (best substrate) [Albi 2014]; (phosphate)300 + H2O -> (phosphate)299 + phosphate (or even longer chain length) [Albi 2014]; guanosine 5'-tetraphosphate + H2O -> GTP + phosphate [Albi 2014]; isoform Ppx1 shows substantial nucleoside triphosphatase activity [Albi 2014]

Protein in Trypanosoma brucei brucei 927/4 GUTat10.1: Tb05.45E22.680;Tb927.5.4350 (Q57Z14), NH4 (Q583R7) [Cordeiro 2019]
Natural substrates and products in Trypanosoma brucei brucei 927/4 GUTat10.1: polyphosphate60 + H2O -> polyphosphate59 + phosphate [Cordeiro 2019]; polyphosphate700 + H2O -> polyphosphate699 + phosphate [Cordeiro 2019]
Substrates and products in Trypanosoma brucei brucei 927/4 GUTat10.1: ADP + H2O -> AMP + phosphate [Cordeiro 2019]; ATP + 2 H2O -> AMP + 2 phosphate [Cordeiro 2019]; TbNH2 is an exopolyphosphatase with higher activity on short chain polyphosphates. TbNH2 can dephosphorylate ATP and ADP but with lower affinity than for polyphosphate. No activity with 5-diphosphoinositol pentakisphosphate (5-IP7). TbNH2 has a higher affinity for polyphosphate700 than for polyphosphate60. TbNH2 has activity to release the gamma and beta phosphates from ATP and ADP [Cordeiro 2019]; TbNH4 is an endo- and exopolyphosphatase that has similar activity on polyphosphate of various chain sizes. The enzyme has a higher affinity for polyphosphate60 than for polyphosphate700. No activity with 5-diphosphoinositol pentakisphosphate (5-IP7). Malachite green assay [Cordeiro 2019]

Protein in Saccharomyces cerevisiae CRX: studied in [Lichko 2004a]
Substrates and products in Saccharomyces cerevisiae CRX: (25R)-3beta-hydroxycholest-5-en-27-oate + H2O -> ? [Lichko 2004a]; (polyphosphate)n + H2O -> (polyphosphate)n-1 + phosphate [Lichko 2004a]; polyphosphate 15 + H2O -> polyphosphate 14 + phosphate [Lichko 2004a]; polyphosphate 208 + H2O -> polyphosphate 207 + phosphate [Lichko 2004a]; polyphosphate 3 + H2O -> polyphosphate 2 + phosphate [Lichko 2004a]

Protein in Campylobacter jejuni: A0A0H3PAT6, A0A0H3PES2 [Malde 2014]
Function in Campylobacter jejuni: physiological function (deletion mutants of exopolyphosphatases Ppx1, Ppx2 and the double knockout mutant all exhibit increased capacity to accumulate polyphosphate. Ppx1 and double mutants show decreased accumulation of ppGpp, an alarmone molecule. The lack of ppx gene products results in defects in motility, biofilm formation, nutrient stress survival, invasion and intracellular survival indicating that maintaining a certain level of polyphosphate is critical for Ppx genes in Campylobacter jejuni pathophysiology. Both Ppx1 and Ppx2 mutants are resistant to human complement-mediated killing. The double mutant mutant is sensitive. The serum susceptibility does not occur in the presence of MgCl2 and EGTA. The chicken serum does not have any effect on the mutants' survival. The observed serum susceptibility is not related to surface capsule and lipooligosaccharide structures) [Malde 2014]; physiological function (double deletion mutants of exopolyphosphatases Ppx1/Ppx2 and the double knockout mutant all exhibit increased capacity to accumulate polyphosphate. Ppx1 and double mutants show decreased accumulation of ppGpp, an alarmone molecule. The lack of ppx gene products results in defects in motility, biofilm formation, nutrient stress survival, invasion and intracellular survival indicating that maintaining a certain level of polyphosphate is critical for Ppx genes in Campylobacter jejuni pathophysiology. Both Ppx1 and Ppx2 mutants are resistant to human complement-mediated killing. The double mutant mutant is sensitive. The serum susceptibility does not occur in the presence of MgCl2 and EGTA. The chicken serum does not have any effect on the mutants' survival. The observed serum susceptibility is not related to surface capsule and lipooligosaccharide structures) [Malde 2014]
Names used in Campylobacter jejuni: CJJ81176_0377 [Malde 2014]; CJJ81176_1251 [Malde 2014]; PPX1 [Malde 2014]

Protein in Saccharomyces cerevisiae ATCC 204508: PPX1 (P38698) [Andreeva 2019]
Substrates and products in Saccharomyces cerevisiae ATCC 204508: cAMP + H2O -> adenosine + phosphate [Andreeva 2019]; diphosphate + H2O -> 2 phosphate (only in presence of Co2+, not with Mg2+, reaction of EC 3.6.1.1) [Andreeva 2019]; GTP + H2O -> GDP + phosphate [Andreeva 2019]; guanosine tetraphosphate + H2O -> guanosine triphosphate + phosphate [Andreeva 2019]; Ppx1 has high exopolyphosphatase activity (EC 3.6.1.11), but no endopolyphosphatase activity (EC 3.6.1.10). The Ppx1 activity with guanosine tetraphosphate is nearly 80% of activity with long-chain polyphosphates. Ppx1 does not hydrolyze ATP and dATP. Exopolyphosphatases (polyphosphate phosphohydrolases, EC 3.6.1.11) cleave phosphate from the end of the polyphosphate chain [Andreeva 2019]

Protein in Cyberlindnera jadinii: studied in [Jungnickel 1971, Jungnickel 1981]
Natural substrates and products in Cyberlindnera jadinii: (polyphosphate)n + H2O -> (polyphosphate)n-1 + phosphate (enzyme is derepressed under phosphate starvation conditions) [Jungnickel 1971]; (polyphosphate)n + H2O -> (polyphosphate)n-1 + phosphate (phosphate starvation induces the formation of the enzyme) [Jungnickel 1981]
Substrates and products in Cyberlindnera jadinii: (polyphosphate)n + H2O -> (polyphosphate)n-1 + phosphate [Jungnickel 1971, Jungnickel 1981]
Thermal stability in Cyberlindnera jadinii: 70 °C (10 min, inactivation) [Jungnickel 1971]

Protein in Euglena gracilis: studied in [Piccinnni 1977]
Substrates and products in Euglena gracilis: (polyphosphate)n + H2O -> (polyphosphate)n-1 + phosphate [Piccinnni 1977]
pH optimum in Euglena gracilis: 6-6.5 (and a second higher optimum at pH 7.5) [Piccinnni 1977]; 7.5 (and a second lower optimum at pH 6.0-6.5) [Piccinnni 1977]

Protein in Trypanosoma brucei 427: Q7Z032 [Luginbuehl 2011]
Substrates and products in Trypanosoma brucei 427: (polyphosphate)n + H2O -> (polyphosphate)n-1 + phosphate [Luginbuehl 2011]; the PPX1 does not hydrolyze organic triphosphates such as ATP, diphosphate or long-chain polyphosphates. PPX1 does not contain a cyclic-nucleotide specific phosphodiesterase activity [Luginbuehl 2011]; pentasodium triphosphate + H2O -> pentasodium diphosphate + phosphate [Luginbuehl 2011]

Protein in Kitasatospora aureofaciens: studied in [Curdova 1982]
Substrates and products in Kitasatospora aureofaciens: (polyphosphate)n + H2O -> (polyphosphate)n-1 + phosphate [Curdova 1982]
Source tissue in Kitasatospora aureofaciens: mycelium [Curdova 1982]

Protein in Funneliformis mosseae: studied in [Capaccio 1982]
Substrates and products in Funneliformis mosseae: (polyphosphate)n + H2O -> (polyphosphate)n-1 + phosphate [Capaccio 1982]
Source tissue in Funneliformis mosseae: root (activity is 134% greater in mycorrhizal roots than in non-mycorrhizal roots of Allium cepa) [Capaccio 1982]

Protein in Pseudomonas sp.: studied in [Varela 2010]
Natural substrates and products in Pseudomonas sp.: (polyphosphate)n + H2O => (polyphosphate)n-1 + phosphate [Varela 2010]
Names used in Pseudomonas sp.: PPX [Varela 2010]

Protein in Mycobacterium tuberculosis CDC 1551: ppx (P9WHV4) [Thayil 2011]
Substrates and products in Mycobacterium tuberculosis CDC 1551: (phosphate)n + H2O -> (phosphate)n-1 + phosphate [Thayil 2011]; the enzyme does not cleave ppGpp [Thayil 2011]

Protein in Zymomonas mobilis NCIMB 11163: A0A542W0V0 [Zhang 2016]
Substrates and products in Zymomonas mobilis NCIMB 11163: recombinant ZmPPX possesses exopolyphosphatase activity against a synthetic poly-P substrate [Zhang 2016]; polyphosphate130 + H2O -> polyphosphate129 + phosphate [Zhang 2016]

Protein in Lemna gibba / Lemna minor / Lemna trisulca / Riccia fluitans / Solanum tuberosum / Wolffia arrhiza: studied in [Jungnickel 1971]
Substrates and products in Lemna gibba / Lemna minor / Lemna trisulca / Riccia fluitans / Solanum tuberosum / Wolffia arrhiza: (polyphosphate)n + H2O -> (polyphosphate)n-1 + phosphate [Jungnickel 1971]

References:
[Curdova 1982] Curdova, E.; Jechova, V.; Hostalek, Z. Properties of apyrase and inorganic pyrophosphatase in Streptomyces aureofaciens (1982), Folia Microbiol. (Praha), 27, 159-166.
[Capaccio 1982] Capaccio, L.C.M.; Callow, J.A. The enzymes of polyphosphate metabolism in vesicular-arbuscular mycorrhizas (1982), New Phytol., 91, 81-91.
[Jungnickel 1971] Jungnickel, F. Significance of repressible polyphosphate phosphohydrolase in yeast and higher plants (1971), React. Mech. Control Prop. Phosphotransferases, Int. Symp. Meeting, Akad. Verl. Berlin, , 87-91.
[Piccinnni 1977] Piccinnni, E.; Coppellotti, O. Inorganic phosphatases and phosphagen kinase in Euglena gracilis (1977), Comp. Biochem. Physiol. B, 57, 281-284.
[Jungnickel 1981] Jungnickel, F. Regulative properties of surface located hydrolases in Candida utilis and in some Lemnaceae (1981), Abh. Akad. Wiss. DDR Abt. Math. Naturwiss. Techn. , 3N, Microb. Enzymprod., , 421-426.
[Lorenz 1995] Lorenz, B.; Batel, R.; Bachinski, N.; Mueller, W.E.G.; Schroeder, H.C. Purification and characterization of two exopolyphosphatases from the marine sponge Tethya lyncurium (1995), Biochim. Biophys. Acta, 1245, 17-28.
[Lichko 2004a] Lichko, L.P.; Kulakovskaya, T.V.; Kulaev, I.S. Partial purification and characterization of nuclear exopolyphosphatase from Saccharomyces cerevisiae strain with inactivated PPX1 gene encoding a major yeast exopolyphosphatase (2004), Biochemistry, 69, 270-274.
[Andreeva 2004] Andreeva, N.A.; Kulakovskaya, T.V.; Kulaev, I.S. Purification and properties of exopolyphosphatase from the cytosol of Saccharomyces cerevisiae not encoded by the PPX1 gene (2004), Biochemistry, 69, 387-393.
[Lichko 2002b] Lichko, L.P.; Kulakovskaya, T.V.; Kulaev, I.S. Two exopolyphosphatases of Microlunatus phosphovorus, a polyphosphate-accumulating eubacterium from activated sludge (2002), Process Biochem., 37, 799-803.
[Kulakovskaya 2005] Kulakovskaya, T.V.; Andreeva, N.A.; Trilisenko, L.V.; Suetin, S.V.; Vagabov, V.M.; Kulaev, I.S. Accumulation of polyphosphates and expression of high molecular weight exopolyphosphatase in the yeast Saccharomyces cerevisiae (2005), Biochemistry, 70, 980-985.
[Andreeva 2006] Andreeva, N.A.; Kulakovskaya, T.V.; Kulaev, I.S. High Molecular Mass Exopolyphosphatase from the Cytosol of the Yeast Saccharomyces cerevisiae Is Encoded by the PPN1 Gene (2006), Biochemistry (Moscow), 71, 975-977.
[Cardona 2002] Cardona, S.T.; Chavez, F.P.; Jerez, C.A. The exopolyphosphatase gene from Sulfolobus solfataricus: characterization of the first gene found to be involved in polyphosphate metabolism in archaea (2002), Appl. Environ. Microbiol., 68, 4812-4819.
[Fang 2007] Fang, J.; Ruiz, F.A.; Docampo, M.; Luo, S.; Rodrigues, J.C.; Motta, L.S.; Rohloff, P.; Docampo, R. Overexpression of a Zn2+-sensitive soluble exopolyphosphatase from Trypanosoma cruzi depletes polyphosphate and affects osmoregulation (2007), J. Biol. Chem., 282, 32501-32510.
[Varela 2010] Varela, C.; Mauriaca, C.; Paradela, A.; Albar, J.P.; Jerez, C.A.; Chavez, F.P. New structural and functional defects in polyphosphate deficient bacteria: A cellular and proteomic study (2010), BMC Microbiol., 10, 7-7.
[Luginbuehl 2011] Luginbuehl, E.; Kunz, S.; Wentzinger, L.; Freimoser, F.; Seebeck, T. The exopolyphosphatase TbrPPX1 of Trypanosoma brucei (2011), BMC Microbiol., 11, 4-4.
[Zhang 2010] Zhang, Q.; Li, Y.; Tang, C.M. The role of the exopolyphosphatase PPX in avoidance by Neisseria meningitidis of complement-mediated killing (2010), J. Biol. Chem., 285, 34259-34268.
[Thayil 2011] Thayil, S.M.; Morrison, N.; Schechter, N.; Rubin, H.; Karakousis, P.C. The role of the novel exopolyphosphatase MT0516 in Mycobacterium tuberculosis drug tolerance and persistence (2011), PLoS ONE, 6, e28076.
[Remonsellez 2006] Remonsellez, F.; Orell, A.; Jerez, C.A. Copper tolerance of the thermoacidophilic archaeon Sulfolobus metallicus: possible role of polyphosphate metabolism (2006), Microbiology, 152, 59-66.
[Albi 2014] Albi, T.; Serrano, A. Two exopolyphosphatases with distinct molecular architectures and substrate specificities from the thermophilic green-sulfur bacterium Chlorobium tepidum TLS (2014), Microbiology, 160, 2067-2078.
[Choi 2012] Choi, M.Y.; Wang, Y.; Wong, L.L.; Lu, B.T.; Chen, W.Y.; Huang, J.D.; Tanner, J.A.; Watt, R.M. The two PPX-GppA homologues from Mycobacterium tuberculosis have distinct biochemical activities (2012), PLoS ONE, 7, e42561.
[Malde 2014] Malde, A.; Gangaiah, D.; Chandrashekhar, K.; Pina-Mimbela, R.; Torrelles, J.B.; Rajashekara, G. Functional characterization of exopolyphosphatase/guanosine pentaphosphate phosphohydrolase (PPX/GPPA) of Campylobacter jejuni (2014), Virulence, 5, 521-533.
[Zhang 2016] Zhang, A.; Guo, E.; Qian, L.; Tang, N.Y.; Watt, R.M.; Bartlam, M. Purification, crystallization and X-ray crystallographic analysis of a putative exopolyphosphatase from Zymomonas mobilis (2016), Acta Crystallogr. Sect. F, 72, 172-178 .
[Rivero 2018] Rivero, M.; Torres-Paris, C.; Munoz, R.; Cabrera, R.; Navarro, C.A.; Jerez, C.A. Inorganic polyphosphate, exopolyphosphatase, and Pho84-like transporters may be involved in copper resistance in Metallosphaera sedula DSM 5348T (2018), Archaea, 2018, 5251061 .
[Andreeva 2019] Andreeva, N.; Ledova, L.; Ryazanova, L.; Tomashevsky, A.; Kulakovskaya, T.; Eldarov, M. Ppn2 endopolyphosphatase overexpressed in Saccharomyces cerevisiae Comparison with Ppn1, Ppx1, and Ddp1 polyphosphatases (2019), Biochimie, 163, 101-107 .
[Cordeiro 2019] Cordeiro, C.D.; Ahmed, M.A.; Windle, B.; Docampo, R. NUDIX hydrolases with inorganic polyphosphate exo- and endopolyphosphatase activities in the glycosome, cytosol and nucleus of Trypanosoma brucei (2019), Biosci. Rep., 39, BSR20190894 .
[Tiwari 2022] Tiwari, P.; Gosain, T.P.; Chugh, S.; Singh, M.; Sankhe, G.D.; Arora, G.; Kidwai, S.; Agarwal, S.; Saini, D.K.; Singh, R. Exopolyphosphatases PPX1 and PPX2 from Mycobacterium tuberculosis regulate dormancy response and pathogenesis (2022), Microb. Pathog., 173, 105885.